TMEM139 (transmembrane protein 139)
Signalling relations curated in SPIKE. Organism: Homo sapiens.

- Interacts with: SMURF2 (Y2H) [PMID 15231748]